# THBD
Organism: Homo sapiens
Protein name: Thrombomodulin

Ligands in cell-cell communication lists:
PF4 (Platelet factor 4): listed by Baccin 2019 (via LIANA), CellTalkDB, Cellinker (via LIANA), ConnectomeDB2025, EMBRACE (via LIANA), HPMR (via LIANA), LIANA consensus, LRdb, NicheNet v1, NicheNet v2, OmniPath ligrecextra, Qiao 2014, Ramilowski 2015, connectomeDB2020, iTALK; secreted ligand; literature supported; stimulation; PMID 9395524
F2 (Prothrombin): listed by Baccin 2019 (via LIANA), CellPhoneDB v5, CellTalkDB, Cellinker (via LIANA), EMBRACE (via LIANA), LIANA consensus, LRdb, NicheNet v1, NicheNet v2, OmniPath ligrecextra, Qiao 2014, Ramilowski 2015, connectomeDB2020, iTALK; Adhesion by Prothrombin; ligand-receptor; secreted ligand; literature supported; predicted; stimulation; PMID 7615164, 8663147, 14691232, 10761923, 2544585, 7947765, 19656282, 12149217, 17145710
PROC (Vitamin K-dependent protein C): listed by Baccin 2019 (via LIANA), CellTalkDB, Cellinker (via LIANA), LIANA consensus, LRdb, NicheNet v1, NicheNet v2, OmniPath ligrecextra, Ramilowski 2015, connectomeDB2020, iTALK; secreted ligand; literature supported; predicted; stimulation; PMID 11106601, 12588872
HMGB1 (High mobility group protein B1): listed by CellTalkDB, Cellinker (via LIANA), LIANA consensus, LRdb, NicheNet v2, OmniPath ligrecextra, Ramilowski 2015, connectomeDB2020, iTALK; secreted ligand; literature supported; PMID 15841214
PF4V1 (Platelet factor 4 variant): listed by OmniPath ligrecextra
SERPINA5 (Plasma serine protease inhibitor): listed by NicheNet v2